Organism: Pseudomonas aeruginosa PAO1
Location: Cytoplasmic Membrane
General function: transport
Specific function: transporter activity

Protein: probable permease of ABC transporter (PA4859)